Pathway figure: ATM at the crossroads of reactive oxygen species and autophagy
Paper: ATM at the crossroads of reactive oxygen species and autophagy. Xiaochen Xie, et al. Int J Biol Sci. 2021;17(12):3080-3090. PMC8375236, F3
Text mining of the figure suggests these Homo sapiens genes: ATM, TP53, ADH5, TSC2, MTOR, PEX5

Caption: Schematic of ATM signaling pathway upon oxidative stress induced autophagy. Under metabolic stress conditions, mitochondria and peroxisomes can cause an increase in ROS production. ATM can act as a sensor of ROS to promote the formation of autophagosome membranes through ATM/CHK2/Beclin 1 and ATM/LKB1/AMPK/TSC2/mTOR pathways, promote mitophagy through ATM/CHK2/p53/ADH5 pathways, and enhance pexophagy through ATM/PEX5/p62 pathway.
